Reaction: Cyanidin 3,7-di-O-beta-D-glucoside + 4-hydroxybenzoate + H(+) = Cyanidin 3-O-glucoside + 1-O-(4-hydroxybenzoyl)-beta-D-glucose
Mass and charge balanced.
Compounds:
- Cyanidin 3,7-di-O-beta-D-glucoside (MNXM1370765; seedM:cpd31119), C27H30O16, charge 0, SMILES O=C1C=C(O[C@@H]2O[C@H](CO)[C@@H](O)[C@H](O)[C@H]2O)C=C2OC(C3=CC=C(O)C(O)=C3)=C(O[C@@H]3O[C@H](CO)[C@@H](O)[C@H](O)[C@H]3O)C=C12
- 4-hydroxybenzoate (MNXM164; chebi:17879), C7H5O3, charge -1, SMILES O=C([O-])C1=CC=C(O)C=C1
- H(+) (MNXM1; mnx:PROTON), H, charge 1, SMILES [H+]
- Cyanidin 3-O-glucoside (MNXM1371016; seedM:cpd05511), C21H20O11, charge 0, SMILES O=C1C=C(O)C=C2OC(C3=CC=C(O)C(O)=C3)=C(O[C@@H]3O[C@H](CO)[C@@H](O)[C@H](O)[C@H]3O)C=C12
- 1-O-(4-hydroxybenzoyl)-beta-D-glucose (MNXM146047; chebi:145301), C13H16O8, charge 0, SMILES O=C(O[C@@H]1O[C@H](CO)[C@@H](O)[C@H](O)[C@H]1O)C1=CC=C(O)C=C1

The same reaction in each source database:
- ModelSEED: Cyanidin 3-O-glucoside + 1-O-4-hydroxybenzoyl-beta-D-glucose = H+ + 4-Hydroxybenzoate + Cyanidin 3,7-di-O-beta-D-glucoside

Names: cyanidin 3-O-glucoside 5-O-glucosyltransferase (p-hydroxybenzoate-glucose); cyanidin 3-O-glucoside 7-O-glucosyltransferase (acyl-glucose)
EC numbers: 2.4.1.300 (cyanidin 3-O-glucoside 7-O-glucosyltransferase (acyl-glucose))
Source identifiers: ModelSEED rxn41110
MetaNetX MNXR197482
